Organism: Mus musculus
Source: CORUM 5.0

Subunits:
1. Dmd
2. Snta1

Complex: Dystrophin complex (Dmd; Snta1)